Relations of Homo sapiens PPT1 in PathBank, through Pathway Commons
Pathway Commons derived these pairs by rule from the database's reactions. Any PMIDs belong to those reactions, and may not test the pair.

PPT1 catalyses a step that precedes the step catalysed by ACAT2; ALDH2; ALDH6A1; BCKDHA; BCKDHB; CPT2; CRAT; DBT; DHTKD1; DLD; DLST.